Reaction: H(+) + sulochrin + 2 H2O2 + 2 chloride = dihydrogeodin + 4 H2O
Mass and charge balanced.
Compounds:
- H(+) (MNXM1; mnx:PROTON), H, charge 1, SMILES [H+]
- sulochrin (MNXM2287; chebi:77639), C17H15O7, charge -1, SMILES COC(=O)C1=CC(O)=CC(OC)=C1C(=O)C1=C(O)C=C(C)C=C1[O-]
- H2O2 (MNXM732620; chebi:16240), H2O2, charge 0, SMILES [H]OO[H]
- chloride (MNXM735978; chebi:17996), Cl, charge -1, SMILES [Cl-]
- dihydrogeodin (MNXM97507; chebi:150012), C17H12Cl2O7, charge -2, SMILES COC(=O)C1=CC(O)=CC(OC)=C1C(=O)C1=C([O-])C(Cl)=C(C)C(Cl)=C1[O-]
- H2O (WATER; mnx:WATER), H2O, charge 0, SMILES [H]O[H]

The same reaction in each source database:
- ModelSEED: 2 H2O2 + H+ + 2 Cl- + Sulochrin = 4 H2O + dihydrogeodin

Names: sulochrin chloroperoxidase

Source identifiers: ModelSEED rxn45766
MetaNetX MNXR191546
